Pathway figure: Purine nucleotide synthesis and its role in regulation of AMPK
Paper: AMPK: opposing the metabolic changes in both tumour cells and inflammatory cells?. Madhumita Dandapani, et al. Biochem Soc Trans. ;41(2):687-693. PMC3638122, Figure 2
Possible Homo sapiens genes, matched automatically to the figure's text: NT5C2, MFAP1, PRKAA1, PRKAA2, PRKAG3, PRKAG2, PRKAG1, PRKAB1, PRKAB2, BRAP

Caption: Purine nucleotide synthesis and its role in regulation of AMPK. ZMP (5-aminoimidazole-4-carboxamide ribonucleotide, AICA ribotide) is a natural intermediate in the biosynthetic pathway leading from phosphoribosyl pyrophosphate (PRPP) to the purine nucleotides IMP, AMP and GMP. Incubation of many cells with AICA riboside leads to the accumulation of ZMP because uptake and phosphorylation of the riboside is more rapid than its subsequent metabolism to IMP. Depending on the flux through the purine nucleotide synthesis pathway, the antifolate drugs pemetrexed [] and methotrexate [] or their polyglutamate derivatives can also cause accumulation of ZMP and lead to activation of AMPK.
